MNXR195141: peroxidase

Reaction: 2 m-toluidine + H2O2 = 2 3-Methylanilino radical + 2 H2O
Not balanced or not checked.
Compounds:
- m-toluidine (MNXM1133070; chebi:234575), C7H9N, charge 0, SMILES CC1=CC=CC(N)=C1
- H2O2 (MNXM732620; chebi:16240), H2O2, charge 0, SMILES [H]OO[H]
- 3-Methylanilino radical (MNXM1137465; sabiorkM:32119)
- H2O (WATER; mnx:WATER), H2O, charge 0, SMILES [H]O[H]
EC numbers: 1.11.1.7 (peroxidase)

The same reaction in each source database:
- SABIO-RK 15754: H2O2 + 2 m-Toluidine = 2 H2O + 2 3-Methylanilino radical
